SCAND1 (Homo sapiens): relations recorded in Comparative Toxicogenomics Database
This database curates links between chemicals and genes. Its gene-to-gene pairs are inferred by rule, often only because both genes are linked to the same chemical, so the cited papers may not show a direct effect.

SCAND1 has its state changed by ADIPOQ [PMID 19081562, 32088792]; AKR1C3 [PMID 19010312, 20036328, 32088792]; AQP7 [PMID 11972053, 32406909]; AQP9 [PMID 11972053, 19341753, 32406909]; AS3MT [PMID 28537708, 32406909]; BMP15 [PMID 22366471, 32088792]; BMP2 [PMID 23313114, 32088792]; CGA [PMID 19501113, 20378682, 22451503, 32088792]; CGB3 [PMID 8263139, 18191855, 19368227, 20130263, 22429990, 22461451 and 2 more]; CGB5 [PMID 8263139, 18191855, 19368227, 20130263, 22429990, 22461451 and 2 more]; CGB8 [PMID 8263139, 18191855, 19368227, 20130263, 22429990, 22461451 and 2 more]; COMT [PMID 15288375, 32088792]; CTSL [PMID 23968587, 32406909]; CYP19A1 [PMID 9435150, 16024248, 16030167, 16054388, 16569475, 21259292 and 4 more]; CYP1A1 [PMID 31374317, 32088792]; CYP2C19 [PMID 9714305, 32088792]; ESR1 [PMID 16061840, 32088792]; ESRRA [PMID 20351196, 32088792]; FGF8 [PMID 32088792]; FGF9 [PMID 22798350, 32088792]; FSHB [PMID 8263139, 17028438, 18535249, 19081562, 19501113, 22067323 and 12 more]; GDF9 [PMID 22366471, 32088792]; GSTO1 [PMID 16930657, 32406909]; HSD17B1 [PMID 16054388, 18855374, 32088792]; HSD17B12 [PMID 16166196, 17280614, 17641292, 32088792].
SCAND1 has its state changed by HSD17B2 [PMID 16054388, 32088792]; HSD17B4 [PMID 16054388, 32088792]; HSD17B7 [PMID 16054388, 32088792]; IGF1 [PMID 17656051, 19081562, 21239528, 21315524, 22798350, 23152920 and 2 more]; IGF2 [PMID 24055520, 32088792]; LHB [PMID 8263139, 19394185, 23433069, 32088792]; NAMPT [PMID 23315983, 32088792]; PNP [PMID 12928150, 19248796, 32406909]; PRL [PMID 2943108, 12650681, 32088792]; SLCO1B1 [PMID 16479312, 32406909]; SULT1E1 [PMID 32088792]; TGFB1 [PMID 18635743, 32088792]; TNF [PMID 16030167, 32088792].
SCAND1 is affected by 17beta-estradiol [PMID 23019147, 32088792]; 5-aza-2'-deoxycytidine [PMID 17908484]; N(alpha)-methyl-L-tryptophan [PMID 31054353]; N-nitrosodimethylamine [PMID 17547211]; arsenite(3-) [PMID 32406909]; benzo[a]pyrene diol epoxide I [PMID 19150397]; caffeine [PMID 35688186]; copper(II) sulfate [PMID 19549813]; disodium selenite [PMID 18175754]; hydrogen peroxide [PMID 21179406]; menadione [PMID 20044591]; methotrexate [PMID 17400583]; ozone [PMID 35430440]; phenol [PMID 17547211]; sodium arsenite [PMID 34032870]; valproic acid [PMID 23179753].
SCAND1 is in a complex with ESR1; G3BP1.